MNXR122152: tetramethylammonium-corrinoid protein Co-methyltransferase

Reaction: trimethylamine + a [methyl-(Co(III) tetramethylammonium-specific corrinoid protein] = a [Co(I) tetramethylammonium-specific corrinoid protein] + H(+) + tetramethylammonium
Mass and charge balanced.
Compounds:
- trimethylamine (MNXM1094294; chebi:58389), C3H10N, charge 1, SMILES C[NH+](C)C
- a [methyl-(Co(III) tetramethylammonium-specific corrinoid protein] (MNXM12256; metacycM:Methylated-MtqC-Proteins), C55H82CoN14O9*2, charge 1, SMILES [*]N[C@@H](CC1=CNC=[N+]1[Co-3]123(C)N4C5=C(C)C6=[N+]1C(=CC1=[N+]2C(=C(C)C2=[N+]3[C@@](C)([C@H]4[C@H](CC(N)=O)[C@@]5(C)CCC(=O)NC[C@@H](C)O)[C@@](C)(CC(N)=O)[C@@H]2CCC(N)=O)[C@@](C)(CC(N)=O)[C@@H]1CCC(N)=O)C(C)(C)[C@@H]6CCC(N)=O)C([*])=O
- a [Co(I) tetramethylammonium-specific corrinoid protein] (MNXM12293; metacycM:MtqC-Proteins), C54H79CoN14O9*2, charge 0, SMILES [*]N[C@@H](CC1=CNC=[N+]1[Co-4]123N4C5=C(C)C6=[N+]1C(=CC1=[N+]2C(=C(C)C2=[N+]3[C@@](C)([C@H]4[C@H](CC(N)=O)[C@@]5(C)CCC(=O)NC[C@@H](C)O)[C@@](C)(CC(N)=O)[C@@H]2CCC(N)=O)[C@@](C)(CC(N)=O)[C@@H]1CCC(N)=O)C(C)(C)[C@@H]6CCC(N)=O)C([*])=O
- H(+) (MNXM1; mnx:PROTON), H, charge 1, SMILES [H+]
- tetramethylammonium (MNXM22029; chebi:46020), C4H12N, charge 1, SMILES C[N+](C)(C)C
EC numbers: 2.1.1.252 (tetramethylammonium--corrinoid protein Co-methyltransferase)

The same reaction in each source database:
- MetaCyc RXN-8132: tetramethylammonium + a [Co(I) tetramethylammonium-specific corrinoid protein] + H+ => a [methyl-(Co(III) tetramethylammonium-specific corrinoid protein] + trimethylamine
- ModelSEED rxn24641 (tetramethylammonium-corrinoid protein Co-methyltransferase; RXN-8132.c): H+ + artilacer + MtqC-Proteins = (CH3)3N + Methylated-MtqC-Proteins
